Organism: Homo sapiens

Ligands in cell-cell communication lists:
- EFNB1 (Ephrin-B1): listed by Baccin 2019 (via LIANA), CellTalkDB, Cellinker (via LIANA), ConnectomeDB2025, EMBRACE (via LIANA), ICELLNET v2, LIANA consensus, LRdb, NicheNet v1, NicheNet v2, OmniPath ligrecextra, Ramilowski 2015, connectomeDB2020, iTALK; Growth factor: EGFR family; plasma membrane ligand; literature supported; predicted; PMID 22279592, 33961781
- TGFA (Protransforming growth factor alpha): listed by Baccin 2019 (via LIANA), CellCall (via LIANA), CellTalkDB, ConnectomeDB2025, EMBRACE (via LIANA), ICELLNET v2, LRdb, NicheNet v1, NicheNet v2, OmniPath ligrecextra, Qiao 2014, Ramilowski 2015, connectomeDB2020, iTALK; Growth factor: EGFR family; secreted ligand; literature supported; predicted; stimulation; growth factor; PMID 10918572, 16843263
- EGF (Pro-epidermal growth factor): listed by Baccin 2019 (via LIANA), CellCall (via LIANA), CellTalkDB, ConnectomeDB2025, EMBRACE (via LIANA), LRdb, NicheNet v1, NicheNet v2, OmniPath ligrecextra, Qiao 2014, Ramilowski 2015, connectomeDB2020, iTALK; secreted ligand; literature supported; predicted; stimulation; growth factor; PMID 12093292, 11279155, 34025398, 23331499, 15748904
- HBEGF (Proheparin-binding EGF-like growth factor): listed by Baccin 2019 (via LIANA), CellPhoneDB v5, CellTalkDB, ConnectomeDB2025, EMBRACE (via LIANA), ICELLNET v2, LRdb, NicheNet v1, NicheNet v2, OmniPath ligrecextra, Ramilowski 2015, connectomeDB2020, iTALK; Signaling by Epidermal growth factor; ligand-receptor; Growth factor: EGFR family; secreted ligand; literature supported; predicted; growth factor; PMID 12621152, 12958167
- NRG1 (Pro-neuregulin-1, membrane-bound isoform): listed by CellTalkDB, ConnectomeDB2025, HPMR (via LIANA), LRdb, NicheNet v1, NicheNet v2, OmniPath ligrecextra, Pavlicev 2017, Qiao 2014, Ramilowski 2015, Raredon 2019, connectomeDB2020, iTALK; plasma membrane; secreted ligand; literature supported; stimulation; Cell-cell adhesion; PMID 1350381, 7514177, 19293191, 14737100, 9275162, 23331499
- BTC (Probetacellulin): listed by Baccin 2019 (via LIANA), CellTalkDB, ConnectomeDB2025, LRdb, NicheNet v1, NicheNet v2, OmniPath ligrecextra, Qiao 2014, Ramilowski 2015, connectomeDB2020, iTALK; plasma membrane; secreted ligand; literature supported; predicted; PMID 9662041, 21897861, 25086039, 15163624, 24440602
- L1CAM (Neural cell adhesion molecule L1): listed by Baccin 2019 (via LIANA), CellTalkDB, ConnectomeDB2025, EMBRACE (via LIANA), LIANA consensus, LRdb, NicheNet v2, OmniPath ligrecextra, Ramilowski 2015, connectomeDB2020, iTALK; plasma membrane; secreted ligand; literature supported; PMID 22815787
- SEMA4D (Semaphorin-4D): listed by Baccin 2019 (via LIANA), CellTalkDB, EMBRACE (via LIANA), LIANA consensus, LRdb, NicheNet v1, NicheNet v2, OmniPath ligrecextra, Ramilowski 2015, connectomeDB2020, iTALK; plasma membrane ligand; literature supported; predicted; PMID 15210733
- HLA-A (HLA class I histocompatibility antigen, A alpha chain): listed by Baccin 2019 (via LIANA), CellTalkDB, LIANA consensus, LRdb, NicheNet v2, OmniPath ligrecextra, Ramilowski 2015, connectomeDB2020, iTALK; plasma membrane ligand; literature supported; PMID 10593938
- EREG (Proepiregulin): listed by CellCall (via LIANA), CellTalkDB, LRdb, NicheNet v1, NicheNet v2, OmniPath ligrecextra, Ramilowski 2015, iTALK; putative; predicted; PMID 32196115
- NRG2 (Pro-neuregulin-2, membrane-bound isoform): listed by CellTalkDB, EMBRACE (via LIANA), LRdb, NicheNet v1, NicheNet v2, OmniPath ligrecextra, Ramilowski 2015, iTALK; putative; predicted; PMID 32196115
- NRG4 (Pro-neuregulin-4, membrane-bound isoform): listed by CellTalkDB, EMBRACE (via LIANA), LRdb, NicheNet v1, NicheNet v2, OmniPath ligrecextra, Ramilowski 2015, iTALK; putative; predicted; PMID 32196115
- HSP90B1 (Endoplasmin): listed by CellTalkDB, LRdb, NicheNet v1, OmniPath ligrecextra, iTALK; predicted; PMID 32196115, 8617772
- NRG3 (Pro-neuregulin-3, membrane-bound isoform): listed by CellTalkDB, ConnectomeDB2025, LRdb, NicheNet v2, OmniPath ligrecextra; PMID 9772300
- BDNF (Neurotrophic factor BDNF precursor form): listed by CellCall (via LIANA), Cellinker (via LIANA), LIANA consensus, NicheNet v2
- HSP90AA1 (Heat shock protein HSP 90-alpha): listed by CellTalkDB, Cellinker (via LIANA), LRdb, OmniPath ligrecextra; PMID 32196115, 22315411, 18655187, 15632176, 11071886, 20159553, 24658140, 21503962, 20558745, 16144943, 23995768, 25036637, 12006493, 26804907, 22939624, 24189400, 17239458
- HRG (Histidine-rich glycoprotein): listed by CellTalkDB, LIANA consensus, NicheNet v2; PMID 10559227
- NGF (Beta-nerve growth factor): listed by CellCall (via LIANA), Cellinker (via LIANA), LIANA consensus
- PRL (Prolactin): listed by Cellinker (via LIANA), LIANA consensus, NicheNet v2
- S100A4 (Protein S100-A4): listed by CellTalkDB, LIANA consensus, NicheNet v2; PMID 30083275
- UBA52 (Ubiquitin-ribosomal protein eL40 fusion protein): listed by LRdb, OmniPath ligrecextra, iTALK; PMID 19933325, 19218427
- AREG (Amphiregulin): listed by NicheNet v1, NicheNet v2; predicted
- ETV5 (ETS translocation variant 5): listed by Cellinker (via LIANA), LIANA consensus
- GDF15 (Growth/differentiation factor 15): listed by NicheNet v1, NicheNet v2; predicted
- RPS27A (Ubiquitin-ribosomal protein eS31 fusion protein): listed by LRdb, OmniPath ligrecextra
- UBB (Polyubiquitin-B): listed by LRdb, OmniPath ligrecextra; PMID 12239347
- UBC (Polyubiquitin-C): listed by LRdb, OmniPath ligrecextra
- ANXA1 (Annexin A1): listed by NicheNet v1; predicted
- APOB (Apolipoprotein B-100): listed by NicheNet v1; predicted
- CDC37 (Hsp90 co-chaperone Cdc37): listed by Cellinker (via LIANA)
- CDH1 (Cadherin-1): listed by NicheNet v1; predicted
- CPNE3 (Copine-3): listed by Cellinker (via LIANA)
- Chloride ion: listed by MetaLinksDB; metabolite binding; score 824; score 825
- D-Mannose: listed by MetaLinksDB; metabolite binding; score 321
- DNAJA3 (DnaJ homolog subfamily A member 3, mitochondrial): listed by Cellinker (via LIANA)
- DYM (Dymeclin): listed by Cellinker (via LIANA)
- EGFR (Epidermal growth factor receptor): listed by Cellinker (via LIANA)
- Erlotinib: listed by MetaLinksDB; metabolite binding; score 862; metabolite inhibition
- GRB7 (Growth factor receptor-bound protein 7): listed by Cellinker (via LIANA)
- Gefitinib: listed by MetaLinksDB; metabolite binding; score 997; metabolite inhibition; metabolite activation
- Guanosine triphosphate: listed by MetaLinksDB; metabolite binding; score 924
- HAS2 (Hyaluronan synthase 2): listed by NicheNet v2
- HGF (Hepatocyte growth factor): listed by CellCall (via LIANA)
- HSP90AB1 (Heat shock protein HSP 90-beta): listed by Cellinker (via LIANA)
- IL6 (Interleukin-6): listed by NicheNet v1; predicted
- IL6ST (Interleukin-6 receptor subunit beta): listed by Cellinker (via LIANA)
- L-Fucose: listed by MetaLinksDB; metabolite binding; score 800
- LRIG1 (Leucine-rich repeats and immunoglobulin-like domains protein 1): listed by NicheNet v2
- Lapatinib: listed by MetaLinksDB; metabolite binding; score 999; metabolite inhibition; metabolite activation
- MET (Hepatocyte growth factor receptor): listed by Cellinker (via LIANA)
- MUC4 (Mucin-4): listed by NicheNet v2
- PEPD (Xaa-Pro dipeptidase): listed by Cellinker (via LIANA)
- PIK3R1 (Phosphatidylinositol 3-kinase regulatory subunit alpha): listed by Cellinker (via LIANA)
- PLA2G2A (Phospholipase A2, membrane associated): listed by ConnectomeDB2025; PMID 28440478
- PLXNB1 (Plexin-B1): listed by Cellinker (via LIANA)
- PSAP (Prosaposin): listed by NicheNet v1; predicted
- PTDSS1 (Phosphatidylserine synthase 1): listed by NicheNet v1; predicted
- PTGS2 (Prostaglandin G/H synthase 2): listed by NicheNet v1; predicted
- PTPRC (Receptor-type tyrosine-protein phosphatase C): listed by NicheNet v1; predicted
- PTPRF (Receptor-type tyrosine-protein phosphatase F): listed by NicheNet v1; predicted
- PTPRO (Receptor-type tyrosine-protein phosphatase O): listed by Cellinker (via LIANA)
- Paclitaxel: listed by MetaLinksDB; metabolite inhibition; score 948
- Permethrin: listed by MetaLinksDB; metabolite activation; score 700
- SRC (Proto-oncogene tyrosine-protein kinase Src): listed by Cellinker (via LIANA)
- STUB1 (E3 ubiquitin-protein ligase CHIP): listed by Cellinker (via LIANA)
- Sulfate: listed by MetaLinksDB; metabolite binding; score 824
- TGFB1 (Transforming growth factor beta-1 proprotein): listed by NicheNet v1; predicted

Receptor: ERBB2
Protein name: Receptor tyrosine-protein kinase erbB-2